gallate biosynthesis (MetaCyc pathway; reactions matched in BKMS-react)

1. 3-dehydroquinate = 3-dehydroshikimate + H2O
   enzyme: 3-dehydroquinate dehydratase (EC 4.2.1.10) [Saccharomyces cerevisiae S288C ARO1; Escherichia coli K-12 aroD; Arabidopsis thaliana EMB3004; Bacillus subtilis subsp. subtilis str. 168 aroD, yqhS]
   note: natural substrates
   ids: KEGG R03084; MetaCyc 3-DEHYDROQUINATE-DEHYDRATASE-RXN; SABIO-RK 2924; BRENDA BR401
2. 3-Dehydroshikimate + NADP+ <=> 3,5-Dehydroshikimate + NADPH + H+
   enzyme: no enzyme assigned; shikimate dehydrogenase (NADP+) (EC 1.1.1.25) [Saccharomyces cerevisiae S288C ARO1; Escherichia coli K-12 aroE; Arabidopsis thaliana EMB3004; Bacillus subtilis subsp. subtilis str. 168 aroE]
   note: natural substrates
   ids: MetaCyc RXN-12131
3. 3,5-Dehydroshikimate <=> Gallate
   enzyme:  (EC SPONTANEOUS)
   note: natural substrates
   ids: MetaCyc RXN-12132
Gene names in square brackets are Swiss-Prot proteins with that EC number.